Nisin
Homo sapiens, Comparative Toxicogenomics Database, MeSH D009561

Nisin results in decreased expression of mRNA:
- SNAI1, TWIST1 (PMID 36084725)

Effects on cell and tissue processes:
- Nisin results in increased negative regulation of cell cycle, in Liver, Cell Line, Tumor (PMID 36084725)
- Nisin results in increased negative regulation of cell population proliferation, in Liver, Cell Line, Tumor (PMID 36084725)
- Nisin results in increased positive regulation of apoptotic process, in Liver, Cell Line, Tumor (PMID 36084725)
